The symporter YhcL and two ATP binding cassette transporters, YtmJKLMN and YckKJI, were shown to mediate L-cystine uptake in Bacillus subtilis.
====== From Ref.1 :============================
A triple yhcL ytmJKLMN yckK mutant was unable to grow in the presence of L-cystine and to take up L-cystine. We propose that yhcL, ytmJKLMN, and yckKJI should be renamed tcyP, tcyJKLMN, and tcyABC, respectively. The L-cystine uptake by YhcL (Km = 0.6 然) was strongly inhibited by seleno-DL-cystine, while the transport due to the YtmJKLMN system (Km = 2.5 然) also drastically decreased in the presence of DL-cystathionine, L-djenkolic acid, or S-methyl-L-cysteine. Accordingly, a ytmJKLMN mutant did not grow in the presence of 100 然 DL-cystathionine, 100 然 L-djenkolic acid, or 100 然 S-methyl-L-cysteine. The expression of the ytmI operon and the yhcL gene was regulated in response to sulfur availability, while the level of expression of the yckK gene remained low under all the conditions tested.

===================================

In E. coli, two kinetically identifiable cystine transport systems are present; one is shared with diaminopimelic acid and several cystine analogues, and the other is more specific. The first system, which is sensitive to osmotic shock, corresponds to an ABC transporter. The bacterial ABC importers include one or two ATP binding proteins localized to the inner side of the cytoplasmic membrane, one or two transmembrane proteins, and a high-affinity solute binding protein external to the cytoplasmic membrane. The periplasmic cystine binding protein from E. coli has been characterized and was identified as FliY. The fliY gene forms an operon with fliA, which participates in transcription of class III genes involved in flagellar synthesis. FliY is not required for motility, and its possible role in flagellar synthesis remains to be established. The YecS and YecC proteins probably correspond to the E. coli permease and ATP binding protein of a cystine ABC transporter, but this has never been substantiated by experimental data. The yecS and yecC genes are separated from fliY only by the yedO gene encoding a D-cysteine desulfhydrase. It has been proposed that these genes could form an operon .
In gram-positive bacteria, the solute binding protein BspA has been shown to be required for L-cystine uptake in Lactobacillus fermentum.

In Salmonella enterica serovar Typhimurium, L-cystine is taken up by three different systems, CTS-1 (Km = 2 然), CTS-2 (Km = 0.1 然), and CTS-3 (nonsaturable).

==== L-cystine symporter: =============================

Probable L-cystine symporters, which are highly similar to TcyP, are present in Bacillus anthracis, Bacillus cereus, Staphylococcus aureus, Staphylococcus epidermidis, Oceanobacillus iheyensis, and Enterococcus faecalis. A TcyP-like protein is also found in several {gamma}-proteobacteria, including E. coli, Salmonella enterica serovar Typhi, S. enterica serovar Typhimurium, Haemophilus influenzae, Photorhabdus luminescens, Yersinia pestis, Vibrio cholerae, and Pseudomonas putida. Interestingly, the YdjN polypeptide from E. coli, which exhibits 45% identity to TcyP, could correspond to the second uncharacterized L-cystine transporter. The ABC transporter encoded by the ytmI operon is present only in Listeria species (http://genolist.pasteur.fr). The TcyKLMN proteins exhibit 65 to 75% identity with the corresponding Listeria polypeptides. However, a unique solute binding protein is present in Listeria (Lmo2349 or Lin2443) instead of the two proteins present in B. subtilis, TcyJ and TcyK. A TcyABC-like ABC transporter is found in B. anthracis, B. cereus, Bacillus halodurans, S. aureus, S. epidermidis, Clostridium acetobutylicum, Neisseria meningitidis, H. influenzae, and probably several lactobacilli.

Literature:
Global control of cysteine metabolism by CymR in Bacillus subtilis. Even S Journal of bacteriology 2006 Mar, PMID 16513748
Three different systems participate in L-cystine uptake in Bacillus subtilis. Burgui癡re P Journal of bacteriology 2004 Aug, PMID 15262924

These are the curators' notes on the SEED subsystem L-Cystine Uptake and Metabolism.